MNXR148481: aryldialkylphosphatase

Reaction: phenol (MNXM320) + phosphatediyl group (MNXM731402) = Aryl dialkyl phosphate (MNXM739564) + H2O (WATER)
Mass and charge balanced.
EC numbers: 3.1.8.1 (aryldialkylphosphatase)

The same reaction in each source database:
- KEGG R03979: Aryl dialkyl phosphate + H2O <=> Dialkyl phosphate + Phenol
